CHRM2
Type: protein
Organism: Homo sapiens
Identifier: P08172
Protein name: Muscarinic acetylcholine receptor M2

Targets:
CHRM2 up-regulates GNAO1 (indirect). PMID 12665513
CHRM2 up-regulates the activity of GNA14 by binding. PMID 35302493
CHRM2 up-regulates the activity of GNA15 by binding. PMID 35302493, PMID 37742189
CHRM2 up-regulates the activity of GNAI1 by binding. PMID 35302493, PMID 31160049
CHRM2 up-regulates the activity of GNAI2 by binding. PMID 35302493
CHRM2 up-regulates the activity of GNAI3 by binding. PMID 31160049
CHRM2 up-regulates the activity of GNAO1 by binding. PMID 37742189, PMID 31160049, PMID 35302493
CHRM2 up-regulates the activity of GNAS by binding. PMID 35302493
CHRM2 up-regulates the activity of GNAZ by binding. PMID 35302493